benzylideneacetone
organism not stated, Comparative Toxicogenomics Database, MeSH C025383

Benzylideneacetone results in decreased susceptibility to protein:
- TNF (PMID 22023385)
